N-alpha-Acetyl-L-2,4-diaminobutyrate (cpd21168) in ModelSEED biochemistry

formula C6H12N2O3, charge 0, mass 160.0; SMILES CC(=O)N[C@@H](CC[NH3+])C(=O)[O-]; InChIKey SUUKRBBXVBJLSS-YFKPBYRVSA-N

Synonyms: (2S)-2-acetamido-4-aminobutanoate; (2S)-2-acetamido-4-aminobutyric acid zwitterion; (2S)-2-acetamido-4-ammoniobutanoate; (2S)-2-acetamido-4-azaniumylbutanoate; (S)-2-acetamido-4-aminobutanoic acid zwitterion; N2-acetyl-L-2,4-diaminobutanoate; Nalpha-acetyl-L-2,4-diaminobutanoic acid zwitterion

KEGG C19929; MetaCyc CPD-19757; ChEBI 77587

Formed in:
- H2O + Ectoine => N-alpha-Acetyl-L-2,4-diaminobutyrate (rxn16641, EC 3.5.4.44)
Consumed in:
- H2O + N-alpha-Acetyl-L-2,4-diaminobutyrate <=> Acetate + L-2,4-Diaminobutyrate (rxn16642, EC 3.5.1.-, 3.5.1.125)